H2BC19P (histone cluster 2, H2bd (pseudogene))
Signalling relations curated in SPIKE. Organism: Homo sapiens.

Member of: H2B (family)